MNXR161458: Phospholipid: diacylglycerol acyltransferase (16:1(9Z)/14:0/16:0)

Reaction: 1,2-Diacyl-sn-glycerol(16:1(9Z)/14:0) + Phosphatidylcholine(22:6(4Z,7Z,10Z,13Z,16Z,19Z)/16:0) = 1-22:6(4Z,7Z,10Z,13Z,16Z,19Z)-2-lysophosphatidylcholine + Triacylglycerol (16:1(9Z)/14:0/16:0)
Not balanced or not checked.

The same reaction in each source database:
- BiGG PLDAGAT_HDE_MYRS_PALM_PC_7_c (Phospholipid: diacylglycerol acyltransferase (16:1(9Z)/14:0/16:0)): 1-22:6(4Z,7Z,10Z,13Z,16Z,19Z)-2-lysophosphatidylcholine + Triacylglycerol (16:1(9Z)/14:0/16:0) = 1,2-Diacyl-sn-glycerol(16:1(9Z)/14:0) + Phosphatidylcholine(22:6(4Z,7Z,10Z,13Z,16Z,19Z)/16:0)
